A compound

Properties
* Formula: C16H20O3
* Exact mass: 260.1412
* Mol weight: 260.33

Reactions
* p-Coumaroyl-CoA + Malonyl-CoA + Hexanoyl-CoA + H2O <=> this compound + 3 CoA + 2 CO2 (R08796)
* this compound <=> 5-Hydroxy-1-(4-hydroxyphenyl)-3-decanone (R08798)
* this compound <=> 1-(3,4-Dihydroxyphenyl)-1-decene-3,5-dione (R08801)

Pathways
* Stilbenoid, diarylheptanoid and gingerol biosynthesis (map00945)
* Biosynthesis of secondary metabolites (map01110)

Classification
* Lipids > PK  Polyketides > PK15 Phenolic lipids > PK1501 Alkyl phenols and derivatives

This compound is 1-(4-Hydroxyphenyl)-1-decene-3,5-dione.
KEGG compound C17744

Cross-references
* PubChem: 96024071
